Pathway figure: Canonical pathway “Osteoarthritis Signaling” for VA vs
Paper: Anti-Inflammatory and Chondroprotective Effects of Vanillic Acid and Epimedin C in Human Osteoarthritic Chondrocytes. Reihane Ziadlou, et al. Biomolecules. 2020 Jun;10(6):932. PMC7356262, F6
Possible Homo sapiens genes, matched automatically to the figure's text: SMAD4, SP7, CTNNB1, HDAC3, SOX9, SP1, HMGB1, H19, COL2A1, MMP10, BMP2, NAMPT

Caption: The canonical pathway “Osteoarthritis Signaling” for VA vs. Ctr treatment group. In this instance, the comparison of expected node activities and actual measurements suggest a reduced activity of this canonical pathway (p-value: 5.5 × 10−12 z-score: −0.707). Noteworthy is the downregulation of NF-κB (expected activation) and inflammatory markers including IL-1β. Red fillings = “activated”, green fillings = “inhibited”, purple highlights = passed cut-offs, no highlight = did not pass cut-offs.
